Integrin alpha1-beta1 complex
Organism: Homo sapiens
Complex Portal accession: CPX-1798
Also called: alpha-1/beta-1 integrin complex; alpha1-beta1 integrin complex
Assembly: Heterodimer

Cell adhesion, bi-directional signaling receptor which functions as a link between the extra-cellular matrix and the cytoskeleton.

Properties: Heterodimer of an alpha and a beta subunit. The alpha subunit is composed of an heavy and a light chain linked by a disulfide bond. The ligand-binding site forms in a region at the intersection of the integrin alpha-chain beta-propeller and the betaI domain, with the alpha chain being central in determining ligand specificity.

Gene Ontology: alpha1-beta1 integrin complex (GO:0034665); transmembrane signaling receptor activity (GO:0004888); integrin-mediated signaling pathway (GO:0007229); cell-matrix adhesion (GO:0007160)

Components:
- ITGB1 (Integrin beta-1, UniProt P05556), 1 copy
- ITGA1 (Integrin alpha-1, UniProt P56199), 1 copy

Reactome: R-HSA-215982
ChEMBL targets: CHEMBL3137278
Evidence: biological system reconstruction evidence based on paralogy evidence used in manual assertion (ECO:0005546)
References: PMID 19693543, PMID 12297042